MNXR165765: NDP-glucose--starch glucosyltransferase

Reaction: [(1->4)-alpha-D-glucosyl](n) (MNXM1088979) + an NDP-alpha-D-glucose (MNXM741132) = [(1->4)-alpha-D-glucosyl](n+1) (MNXM1088981) + a ribonucleoside 5'-diphosphate (MNXM735700)
Not balanced or not checked.
Compounds:
- [(1->4)-alpha-D-glucosyl](n) (MNXM1088979; rheaP:9584)
- an NDP-alpha-D-glucose (MNXM741132; chebi:76533), C11H19O15P2*, charge -2, SMILES [*][C@@H]1O[C@H](COP(=O)([O-])OP(=O)([O-])O[C@H]2O[C@H](CO)[C@@H](O)[C@H](O)[C@H]2O)[C@@H](O)[C@H]1O
- [(1->4)-alpha-D-glucosyl](n+1) (MNXM1088981; rheaP:9587)
- a ribonucleoside 5'-diphosphate (MNXM735700; chebi:57930), C5H8O10P2*, charge -3, SMILES [*][C@@H]1O[C@H](COP(=O)([O-])OP(=O)([O-])[O-])[C@@H](O)[C@H]1O
EC numbers: 2.4.1.242 (NDP-glucose--starch glucosyltransferase)

The same reaction in each source database:
- Rhea 15873: an NDP-alpha-D-glucose + [(1->4)-alpha-D-glucosyl](n) = [(1->4)-alpha-D-glucosyl](n+1) + a ribonucleoside 5'-diphosphate + H(+)
